Pathway figure: Scheme summarises different intracellular pathways during osteoblast differentiation which include promoting (blue) and inhibiting (red) factors and are mainly mediated by Smad proteins
Paper: Rationale for prostaglandin I2 in bone marrow oedema – from theory to application. Marcus Jäger, et al. Arthritis Res Ther. 2008;10(5):R120-R120. PMC2592809, Figure 9
Possible Homo sapiens genes, matched automatically to the figure's text: WNT3A, ACTR2, CA1, SMAD6, SMAD7, CTNNB1, BMP2, RUNX2, SKI, DLX5, DLX3, EBP, LAP, MSX2

Caption: The scheme summarises different intracellular pathways during osteoblast differentiation which include promoting (blue) and inhibiting (red) factors and are mainly mediated by Smad proteins. Based on recent studies it can be assumed that not only the TGFβ/BMP, the Wnt/beta-catenin, the Notch pathway or direct gene activations by steroids but also prostaglandins are involved in osteoblast differentiation. Prostacyclin and its related molecules, such as iloprost, play a crucial role in various cellular mechanisms and control intracellular signals: the IP receptor mediates the actions of its ligand via Gs (or Gq, G11, Gi) protein activation leading to adenylate cyclase activation followed by an intracellular increase of cAMP. Moreover, the human IP receptor gene presents various bindings sites such as glucocorticoid response element (GRE) and it can be concluded that glucocorticoids also regulate its expression. In addition, the human EP receptors with its various subtypes such as EP1–4 and their isoforms are also activated by iloprost. One major EP-related effect is the mobilisation of intracellular Ca2+ but also a down-regulation of intracellular cAMP concentration as described for the EP4 receptor. However, the complex intracellular effects that are triggered by iloprost and the importance in osteoblast differentiation are poorly understood to date.
